Arf6 trafficking events

Organism: Homo sapiens
Source: NCI-Nature Pathway Interaction Database arf6_traffickingpathway

Outcomes:
- substrate adhesion-dependent cell spreading: positive regulators: exocyst
- receptor recycling: positive regulators: Arf6/GTP {active}
- endocytosis: inhibitors (-): ASAP2/amphiphysin II
- regulation of calcium-dependent cell-cell adhesion: inhibitors (-): E-cadherin/beta catenin {form 1}
- positive regulation of phagocytosis: positive regulators: VAMP3
- cell adhesion mediated by integrin: inhibitors (-): alpha-beta1 Integrin
- membrane fusion: positive regulators: PLD1-2 {active}
- positive regulation of endocytosis: positive regulators: Arf6/GTP {active}
- clathrin-independent pinocytosis: positive regulators: Arf6/GTP {active}
- calcium ion-dependent exocytosis: positive regulators: PI-4-5-P2
- calcium ion-dependent exocytosis: positive regulators: PLD1-2 {active}
- clathrin coat assembly: positive regulators: AP-2 adaptor complex
- clathrin coat assembly: positive regulators: clathrin heavy chain (CLTC)

Steps (the source gives no order; links and order are inferred where one step's product is used by another):

(1)
PLD1-2 {inactive} -> PLD1-2 {active}
Catalysed by: Arf6/GTP {active}
Where:
  PLD1-2 {inactive} = any of PLD2, PLD1
  PLD1-2 {active} = any of PLD2, PLD1
  Arf6/GTP {active} = complex of Arf6, GTP
Evidence (PubMed): 16280360
Next: step 7, step 2

(2)
Phosphatidylcholine -> Choline + Phosphatidic acid
Catalysed by: PLD1-2 {active}
Evidence (PubMed): 16280360
Next: step 3

(3) Transport with reaction
PIP5K1C {inactive} [cytoplasm] -> PIP5K1C {active} [synaptic vesicle membrane]
Catalysed by: Phosphatidic acid | Arf6/GTP {active}
Evidence (PubMed): 12847086
Next: step 4

(4)
PI-4-P -> PI-4-5-P2
Takes place in: synaptic vesicle membrane
Catalysed by: PIP5K1C {active}
Evidence (PubMed): 12847086
Next: step 5, step 6

(5) Transport
AP-2 adaptor complex -> AP-2 adaptor complex [synaptic vesicle membrane]
Catalysed by: PI-4-5-P2 [synaptic vesicle membrane]
Evidence (PubMed): 12847086

(6) Transport
clathrin heavy chain (CLTC) [cytoplasm] -> clathrin heavy chain (CLTC) [synaptic vesicle membrane]
Catalysed by: PI-4-5-P2 [synaptic vesicle membrane]
Evidence (PubMed): 12847086

(7) Transport with reaction
ACAP1 [cytoplasm] -> ACAP1 {active}
Catalysed by: PLD1-2 {active}
Evidence (PubMed): 16280360

(8)
PIP5K1C {inactive} -> PIP5K1C {active}
Takes place in: plasma membrane
Catalysed by: Arf6/GTP {active} | Ca2+
Evidence (PubMed): 12925709
Next: step 9

(9)
PI-4-P -> PI-4-5-P2
Takes place in: plasma membrane
Catalysed by: PIP5K1C {active}
Evidence (PubMed): 12925709
Next: step 10, step 12, calcium ion-dependent exocytosis

(10) Transport
insulin [endosome] -> insulin [extracellular region]
Catalysed by: PI-4-5-P2 [plasma membrane]
Positive regulators: the process membrane depolarization
Evidence (PubMed): 14585928
Next: step 11

(11)
Inputs: insulin
Takes place in: extracellular region

(12) Transport
AP-2 adaptor complex [cytoplasm] -> AP-2 adaptor complex [plasma membrane]
Catalysed by: PI-4-5-P2 [plasma membrane] | Arf6/GTP {active} [plasma membrane]
Evidence (PubMed): 15802264
Next: clathrin coat assembly

(13) Transport with reaction
NME1 [cytoplasm] -> NME1 {active} [basolateral plasma membrane]
Catalysed by: Arf6/GTP {active} [plasma membrane]
Evidence (PubMed): 12447393
Next: step 14

(14)
Dynamin 2/GDP {inactive} [basolateral plasma membrane] + GTP -> GDP + Dynamin 2/GTP {active} [basolateral plasma membrane]
Catalysed by: NME1 {active} [basolateral plasma membrane]
Where:
  Dynamin 2/GDP {inactive} = complex of Dynamin 2 (DNM2), GDP
  Dynamin 2/GTP {active} = complex of Dynamin 2 (DNM2), GTP
Evidence (PubMed): 12447393
Next: step 15

(15) Complex assembly
E-cadherin/Ca2+/beta catenin/alpha catenin/p120 catenin {form 1} [cell-cell junction] -> p120 catenin (CTNND1) + E-cadherin/beta catenin {form 1} [early endosome] + alpha catenin (CTNNA1) + Ca2+
Catalysed by: Dynamin 2/GTP {active} [basolateral plasma membrane]
Where:
  E-cadherin/Ca2+/beta catenin/alpha catenin/p120 catenin {form 1} = complex of p120 catenin (CTNND1), E-cadherin (CDH1), Ca2+, alpha catenin (CTNNA1), beta catenin (CTNNB1)
  E-cadherin/beta catenin {form 1} = complex of beta catenin (CTNNB1), E-cadherin (CDH1)
Evidence (PubMed): 12447393, 11532961
Next: regulation of calcium-dependent cell-cell adhesion

(16) Transport
Receptors internalized by Arf6 CIE [integral to membrane] -> Receptors internalized by Arf6 CIE [endocytic vesicle]
Positive regulators: the process clathrin-independent pinocytosis
Evidence (PubMed): 9314528, 15590645, 15146059, 11535619, 15231847, 12589044, 12657640, 16139226
Next: step 17, step 19

(17) Transport
Receptors internalized by Arf6 CIE [endocytic vesicle] -> Receptors internalized by Arf6 CIE
Catalysed by: ARF6/GDP {inactive, form 1}
Where:
  ARF6/GDP {inactive, form 1} = complex of Arf6, GDP
Evidence (PubMed): 11535619, 12589044
Next: step 18

(18) Transport
Receptors internalized by Arf6 CIE -> Receptors internalized by Arf6 CIE [plasma membrane]
Catalysed by: Phosphatidic acid
Evidence (PubMed): 16280360

(19) Transport
Receptors internalized by Arf6 CIE [endocytic vesicle] -> Receptors internalized by Arf6 CIE [early endosome]
Catalysed by: ARF6/GDP {inactive, form 1}
Evidence (PubMed): 11535619, 12589044

(20) Transport
clathrin heavy chain (CLTC) [cytoplasm] -> clathrin heavy chain (CLTC) [plasma membrane]
Catalysed by: ARF6/GDP {inactive, form 1} [plasma membrane]
Evidence (PubMed): 17719203
Next: clathrin coat assembly

(21) Complex assembly
2 Arf6/GTP {active} + Dynactin Complex + JIP4 (SPAG9) -> ARF6/GTP/ARF6/GTP/JIP4/Dynactin Complex {active}
Where:
  ARF6/GTP/ARF6/GTP/JIP4/Dynactin Complex {active} = complex of 2 Arf6, JIP4 (SPAG9), 2 GTP, Dynactin Complex
Evidence (PubMed): 19211056, 19644450
Next: step 22

(22) Complex assembly
JIP4 (SPAG9) + KLC1 -> JIP4/KLC1
Inhibitors (-): ARF6/GTP/ARF6/GTP/JIP4/Dynactin Complex {active}
Where:
  JIP4/KLC1 = complex of JIP4 (SPAG9), KLC1
Evidence (PubMed): 19211056

(23) Complex assembly
clathrin heavy chain (CLTC) [cytoplasm] + GLUT4 (SLC2A4) [insulin-responsive compartment] + ACAP1 [cytoplasm] -> GLUT4/clathrin heavy chain/ACAP1 [insulin-responsive compartment]
Catalysed by: Arf6/GTP {active}
Positive regulators: the process insulin receptor binding
Where:
  GLUT4/clathrin heavy chain/ACAP1 = complex of ACAP1, clathrin heavy chain (CLTC), GLUT4 (SLC2A4)
Evidence (PubMed): 17664335
Next: step 24

(24) Complex assembly
GLUT4/clathrin heavy chain/ACAP1 [insulin-responsive compartment] -> clathrin heavy chain/ACAP1 [plasma membrane] + GLUT4 (SLC2A4) [extracellular region]
Where:
  clathrin heavy chain/ACAP1 = complex of ACAP1, clathrin heavy chain (CLTC)
Evidence (PubMed): 17664335

(25) Transport
alpha-beta1 Integrin [integral to membrane] -> alpha-beta1 Integrin [endosome]
Catalysed by: Arf6/GTP {active} [plasma membrane]
Where:
  alpha-beta1 Integrin = any of alpha8/beta1 Integrin, alpha10/beta1 Integrin, alpha6/beta1 Integrin, alpha1/beta1 Integrin, alpha3/beta1 Integrin, alpha2/beta1 Integrin, alphav/beta1 Integrin, alpha11/beta1 Integrin, alpha4/beta1 Integrin, alpha7/beta1 Integrin {form 1}, alpha5/beta1 Integrin, alpha9/beta1 Integrin
  alpha8/beta1 Integrin = complex of beta1 integrin (ITGB1), alpha8 Integrin (ITGA8)
  alpha10/beta1 Integrin = complex of beta1 integrin (ITGB1), alpha10 Integrin (ITGA10)
  alpha6/beta1 Integrin = complex of beta1 integrin (ITGB1), alpha6 Integrin (ITGA6)
  alpha1/beta1 Integrin = complex of beta1 integrin (ITGB1), alpha1 Integrin (ITGA1)
  alpha3/beta1 Integrin = complex of beta1 integrin (ITGB1), alpha3 Integrin (ITGA3)
  alpha2/beta1 Integrin = complex of beta1 integrin (ITGB1), alpha2 Integrin (ITGA2)
  alphav/beta1 Integrin = complex of beta1 integrin (ITGB1), alphaV Integrin (ITGAV)
  alpha11/beta1 Integrin = complex of beta1 integrin (ITGB1), alpha11 Integrin (ITGA11)
  alpha4/beta1 Integrin = complex of beta1 integrin (ITGB1), alpha4 Integrin (ITGA4)
  alpha7/beta1 Integrin {form 1} = complex of beta1 integrin (ITGB1), alpha7 Integrin (ITGA7)
  alpha5/beta1 Integrin = complex of beta1 integrin (ITGB1), alpha5 Integrin (ITGA5)
  alpha9/beta1 Integrin = complex of beta1 integrin (ITGB1), alpha9 Integrin (ITGA9)
Evidence (PubMed): 16461286
Next: cell adhesion mediated by integrin

(26) Transport
exocyst -> exocyst [plasma membrane]
Catalysed by: Arf6/GTP {active}
Where:
  exocyst = complex of Sec10 (EXOC5), Exo70 (EXOC7), Exo84 (EXOC8), Sec5 (EXOC2), Sec15 (EXOC6), SEC6 (EXOC3), Sec3 (EXOC1), SEC8 (EXOC4)
Evidence (PubMed): 14662749
Next: substrate adhesion-dependent cell spreading

(27) Transport
VAMP3 [endosome] -> VAMP3 [phagocytic vesicle]
Catalysed by: Arf6/GTP {active}
Evidence (PubMed): 12810696
Next: positive regulation of phagocytosis

(28) Transport
ASAP2/amphiphysin II [cytoplasm] -> ASAP2/amphiphysin II [plasma membrane]
Catalysed by: Arf6/GTP {active}
Where:
  ASAP2/amphiphysin II = complex of amphiphysin II (BIN1), ASAP2
Evidence (PubMed): 15231847
Next: endocytosis

(29)
PLD1-2 {inactive} -> PLD1-2 {active}
Takes place in: plasma membrane
Catalysed by: SCAMP2 | Arf6/GTP {active}
Evidence (PubMed): 16030257
Next: membrane fusion

(30)
PLD1-2 {inactive} -> PLD1-2 {active}
Takes place in: plasma membrane
Catalysed by: Arf6/GTP {active} | RALA/GTP {active}
Positive regulators: the process growth hormone secretagogue receptor activity
Where:
  RALA/GTP {active} = complex of GTP, RALA
Evidence (PubMed): 15980073
Next: calcium ion-dependent exocytosis

(31) Transport
carboxypeptidase E (CPE) [plasma membrane] -> carboxypeptidase E (CPE) [Golgi apparatus]
Catalysed by: Arf6/GTP {active}
Evidence (PubMed): 12960436

(32) Transport with reaction
beta 2 adrenergic receptor (ADRB2) {active} [integral to membrane] -> beta 2 adrenergic receptor (ADRB2) {inactive} [endosome]
Positive regulators: the process clathrin coat assembly
Evidence (PubMed): 11533043, 15590645

(33) Transport
TSHR [endosome] -> TSHR [integral to membrane]
Catalysed by: Arf6/GTP {active}
Evidence (PubMed): 15775968

(34) Transport
arginine vasopressin receptor 2 (AVPR2) [integral to membrane] -> arginine vasopressin receptor 2 (AVPR2) [endosome]
Positive regulators: the process clathrin coat assembly
Evidence (PubMed): 15590645

(35) Complex assembly
Arf6/GTP {active} + JIP3 (MAPK8IP3) -> ARF6/GTP/JIP3
Where:
  ARF6/GTP/JIP3 = complex of JIP3 (MAPK8IP3), Arf6, GTP
Evidence (PubMed): 19211056, 19644450

(36) Transport
AGTR1 [integral to membrane] -> AGTR1 [endosome]
Positive regulators: the process clathrin coat assembly
Evidence (PubMed): 15590645

Genes (48): ACAP1, ADRB2, AGTR1, ARF6, ASAP2, AVPR2, BIN1, CDH1, CLTC, CPE, CTNNA1, CTNNB1, CTNND1, DNM2, EXOC1, EXOC2, EXOC3, EXOC4, EXOC5, EXOC6, EXOC7, EXOC8, INS, ITGA1, ITGA10, ITGA11, ITGA2, ITGA3, ITGA4, ITGA5, ITGA6, ITGA7, ITGA8, ITGA9, ITGAV, ITGB1, KLC1, MAPK8IP3, NME1, PIP5K1C, PLD1, PLD2, RALA, SCAMP2, SLC2A4, SPAG9, TSHR, VAMP3